# PLG-THBS1 complex

Organism: Homo sapiens
Source: CORUM
Cell line: platelet
Purification: affinity chromatography technology; enzyme linked immunosorbent assay
Reference: PMID 6438154

PLG interacts with TSP (THBS1 ) and modulates PLG activation by tissue plasminogen activator (TPA) (PMID:6438154). Activation of Plg could further enhance fibrin deposition at platelet-blood vessel wall interfaces. Since the authors did not specify TSP, we used isoform THBS1.

Subunits (2):
- PLG (plasminogen): Plasminogen
- THBS1 (thrombospondin 1): Thrombospondin-1

Synonyms: PLG-TSP complex
Functions: regulation of plasminogen activation
Drugs: PLG-THBS1 complex formation was inhibited by addition of epsilon-amino-n-caproic acid (PMID: 6438154). Urokinase induces an increase in the binding of fluid phase PLG to purified TSP (THBS1) (PMID: 2942536; 2961063).
